Flavonols and Flavones as Potential anti-Inflammatory, Antioxidant, and Antibacterial Compounds
Flavonols and Flavones as Potential anti-Inflammatory, Antioxidant, and Antibacterial Compounds. Maria do Socorro S. Chagas, et al. Oxid Med Cell Longev. 2022;2022:9966750. PMC9470311, F6

Summary of the effects of flavonols and flavones. The figure presents a range of signaling pathways of the inflammatory process and the stages where the compounds block the signaling cascade. The number represents the pathways inhibited by different compounds. For example, pathway 1 is blocked by the following compounds: quercetin, luteolin, 3′,4′-dihydroxyflavone, baicalein, nobiletin, and tangeretin. Scutellarin, vicenin-2, apigenin, 5-O-methyl-scutellarin, and the substances are able to block pathway 1 and inhibit pathway 2. Only luteolin and lucenin-2 inhibit pathway 3. Furthermore, pathway 4 can only be inhibited by luteolin. Most of the compounds previously mentioned in this review block pathway 5, except nobiletin, tangeretin, vicenin-2, and lucenin-2. Furthermore, luteolin, scutellarin, vicenin-2, and lucenin-2 inhibited pathway 6. Only isoquercetin blocks pathway 7, and luteolin blocks pathway 8.

Candidate Mus musculus genes, from OCR of the figure and alias matching: cx, Tnf, Il16
